EC 2.7.1.1: hexokinase (BRENDA) (part 2 of 17)
Reaction: ATP + D-hexose = ADP + D-hexose 6-phosphate
Activators (+) in Homo sapiens: (2R)-2-[4-(cyclopropylsulfonyl)phenyl]-N-(5-fluorothiazol-2-yl)-3-(tetrahydro-2H-pyran-4-yl)propanamide (96% maximum activation above control at 6.5 mM glucose) [Pfefferkorn 2009]; (S)-2-[3-chloro-4-(ethylsulfonyl)-2-oxopyridin-1(2H)-yl]-N-(5-methylpyridin-2-yl)-3-(tetrahydro-2H-pyran-4-yl)propanamide (26% maximum activation above control at 6.5 mM glucose) [Pfefferkorn 2009]; (S)-2-[3-chloro-4-[(1-methylethyl)sulfonyl]-2-oxopyridin-1(2H)-yl]-3-(4,4-difluorocyclohexyl)-N-(5-methylpyridin-2-yl)propanamide (15% maximum activation above control at 6.5 mM glucose) [Pfefferkorn 2009]; (S)-2-[3-chloro-4-[(1-methylethyl)sulfonyl]-2-oxopyridin-1(2H)-yl]-3-cyclobutyl-N-(5-methylpyridin-2-yl)propanamide (72% maximum activation above control at 6.5 mM glucose) [Pfefferkorn 2009]; (S)-2-[3-chloro-4-[(1-methylethyl)sulfonyl]-2-oxopyridin-1(2H)-yl]-3-cyclohexyl-N-(5-methylpyridin-2-yl)propanamide (46% maximum activation above control at 6.5 mM glucose) [Pfefferkorn 2009]; (S)-2-[3-chloro-4-[(1-methylethyl)sulfonyl]-2-oxopyridin-1(2H)-yl]-3-cyclopentyl-N-(5-methylpyridin-2-yl)propanamide (57% maximum activation above control at 6.5 mM glucose) [Pfefferkorn 2009]; (S)-2-[3-chloro-4-[(1-methylethyl)sulfonyl]-2-oxopyridin-1(2H)-yl]-4-methyl-N-(5-methylpyridin-2-yl)pentanamide (37% maximum activation above control at 6.5 mM glucose) [Pfefferkorn 2009]; (S)-2-[3-chloro-4-[(1-methylethyl)sulfonyl]-2-oxopyridin-1(2H)-yl]-N-(5-methylpyridin-2-yl)-3-phenylpropanamide (30% maximum activation above control at 6.5 mM glucose) [Pfefferkorn 2009]; (S)-2-[4-(cyclobutylsulfonyl)-2-oxopyridin-1(2H)-yl]-3-cyclopentyl-N-(5-methylpyridin-2-yl)propanamide (67% maximum activation above control at 6.5 mM glucose) [Pfefferkorn 2009]; (S)-2-[4-(cyclobutylsulfonyl)-2-oxopyridin-1(2H)-yl]-3-cyclopentyl-N-pyrazin-2-ylpropanamide (66% maximum activation above control at 6.5 mM glucose) [Pfefferkorn 2009]; (S)-2-[5-chloro-4-(cyclobutylsulfonyl)-2-oxopyridin-1(2H)-yl]-3-cyclopentyl-N-(1-methyl-1H-pyrazol-3-yl)propanamide (67% maximum activation above control at 6.5 mM glucose) [Pfefferkorn 2009]; (S)-2-[5-chloro-4-(cyclopropylsulfonyl)-2-oxopyridin-1(2H)-yl]-3-cyclopentyl-N-(1-methyl-1H-pyrazol-3-yl)propanamide (84% maximum activation above control at 6.5 mM glucose) [Pfefferkorn 2009]; (S)-2-[5-chloro-4-(methylsulfonyl)-2-oxopyridin-1(2H)-yl]-3-cyclopentyl-N-(5-methylpyridin-2-yl)propanamide (122% maximum activation above control at 6.5 mM glucose) [Pfefferkorn 2009]; (S)-2-[5-chloro-4-(methylsulfonyl)-2-oxopyridin-1(2H)-yl]-N-(5-chloropyridin-2-yl)-3-cyclopentylpropanamide (82% maximum activation above control at 6.5 mM glucose) [Pfefferkorn 2009]
Activators (+) in Homo sapiens: (S)-2-[5-chloro-4-[(1-methylethyl)sulfonyl]-2-oxopyridin-1(2H)-yl]-3-cyclopentyl-N-(1-methyl-1H-pyrazol-3-yl)propanamide (57% maximum activation above control at 6.5 mM glucose) [Pfefferkorn 2009]; (S)-2-[5-chloro-4-[(1-methylethyl)sulfonyl]-2-oxopyridin-1(2H)-yl]-3-cyclopentyl-N-(5-methylpyrazin-2-yl)propanamide (104% maximum activation above control at 6.5 mM glucose) [Pfefferkorn 2009]; (S)-2-[5-chloro-4-[(1-methylethyl)sulfonyl]-2-oxopyridin-1(2H)-yl]-3-cyclopentyl-N-(5-methylpyridin-2-yl)propanamide (69% maximum activation above control at 6.5 mM glucose) [Pfefferkorn 2009]; (S)-2-[5-chloro-4-[(1-methylethyl)sulfonyl]-2-oxopyridin-1(2H)-yl]-3-cyclopentyl-N-1,3-thiazol-2-ylpropanamide (42% maximum activation above control at 6.5 mM glucose) [Pfefferkorn 2009]; (S)-2-[5-chloro-4-[(1-methylethyl)sulfonyl]-2-oxopyridin-1(2H)-yl]-3-cyclopentyl-N-1H-pyrazol-3-ylpropanamide (50% maximum activation above control at 6.5 mM glucose) [Pfefferkorn 2009]; (S)-3-cyclopentyl-2-[4-(cyclopropylsulfonyl)-2-oxopyridin-1(2H)-yl]-N-(5-methylpyridin-2-yl)propanamide (76% maximum activation above control at 6.5 mM glucose) [Pfefferkorn 2009]; (S)-3-cyclopentyl-2-[4-(cyclopropylsulfonyl)-2-oxopyridin-1(2H)-yl]-N-pyrazin-2-ylpropanamide (94% maximum activation above control at 6.5 mM glucose) [Pfefferkorn 2009]; (S)-3-cyclopentyl-2-[4-(ethylsulfonyl)-2-oxopyridin-1(2H)-yl]-N-(5-methylpyridin-2-yl)propanamide (73% maximum activation above control at 6.5 mM glucose) [Pfefferkorn 2009]; (S)-3-cyclopentyl-2-[4-[(1-methylethyl)sulfonyl]-2-oxopyridin-1(2H)-yl]-N-(5-methylpyridin-2-yl)propanamide (65% maximum activation above control at 6.5 mM glucose) [Pfefferkorn 2009]; (S)-3-cyclopentyl-2-[4-[(1-methylethyl)sulfonyl]-2-oxopyridin-1(2H)-yl]-N-pyridin-2-ylpropanamide (43% maximum activation above control at 6.5 mM glucose) [Pfefferkorn 2009]; (S)-3-cyclopentyl-2-[4-[(1-methylethyl)sulfonyl]-2-oxopyridin-1(2H)-yl]-N-[5-(trifluoromethyl)pyridin-2-yl]propanamide (35% maximum activation above control at 6.5 mM glucose) [Pfefferkorn 2009]; (S)-3-cyclopentyl-2-[5-methyl-4-(methylsulfonyl)-2-oxopyridin-1(2H)-yl]-N-(5-methylpyridin-2-yl)propanamide (103% maximum activation above control at 6.5 mM glucose) [Pfefferkorn 2009]; (S)-3-cyclopentyl-2-[5-methyl-4-[(1-methylethyl)sulfonyl]-2-oxopyridin-1(2H)-yl]-N-(5-methylpyridin-2-yl)propanamide (48% maximum activation above control at 6.5 mM glucose) [Pfefferkorn 2009]; (S)-3-cyclopentyl-N-(5-methylpyrazin-2-yl)-2-[4-(methylsulfonyl)-2-oxopyridin-1(2H)-yl]propanamide (101% maximum activation above control at 6.5 mM glucose) [Pfefferkorn 2009]
Activators (+) in Homo sapiens: (S)-3-cyclopentyl-N-(5-methylpyridin-2-yl)-2-[4-(methylsulfonyl)-2-oxopyridin-1(2H)-yl]propanamide (58% maximum activation above control at 6.5 mM glucose) [Pfefferkorn 2009]; 2-amino-4-fluoro-5-[(1-methyl-1H-imidazol-2-yl)sulfanyl]-N-(4-methylthiazol-2-yl)benzamide (108% maximum activation above control at 6.5 mM glucose) [Pfefferkorn 2009]; 6-(3-(((S)-1-methoxypropan-2-yl)oxy)-5-(((S)-1-phenylpropan-2-yl)oxy)benzamido)nicotinic acid (23% maximum activation above control at 6.5 mM glucose) [Pfefferkorn 2009]; RO-0281675 (81% maximum activation above control at 6.5 mM glucose) [Pfefferkorn 2009]; RO-1440 (148% maximum activation above control at 6.5 mM glucose) [Pfefferkorn 2009]; 1-(1-(4-chlorophenyl)cyclohexyl)-3-(thiazol-2-yl)urea [Zhang 2009b]; 2-amino-4-fluoro-5-((1-methyl-1H-imidazol-2-yl)thio)-N-(thiazol-2-yl)benzamide [Zhang 2009b]; 2-amino-4-fluoro-5-(1,3,4-thiadiazol-2-ylsulfanyl)-N-(3-trifluoromethyl-phenyl)-benzamide (1.14fold activation at 0.01 mM) [Zhang 2009b]; 2-amino-4-fluoro-5-(1-methyl-1H-imidazol-2-ylsulfanyl)-N-(3-trifluoromethyl-phenyl)-benzamide (1.47fold activation at 0.01 mM) [Zhang 2009b]; 2-amino-4-fluoro-5-(4-methyl-thiazol-2-ylsulfanyl)-N-(3-trifluoromethyl-phenyl)-benzamide (0.89fold activation at 0.01 mM) [Zhang 2009b]; 2-amino-4-fluoro-5-(thiazol-2-ylsulfanyl)-N-(3-trifluoromethyl-phenyl)-benzamide (1.15fold activation at 0.01 mM) [Zhang 2009b]; 2-amino-4-fluoro-N-(3-fluoro-phenyl)-5-(1,3,4-thiadiazol-2-ylsulfanyl)-benzamide (1.36fold activation at 0.01 mM) [Zhang 2009b]; 2-amino-4-fluoro-N-(3-fluoro-phenyl)-5-(1-methyl-1Himidazol-2-ylsulfanyl)-benzamide (2.04fold activation at 0.01 mM) [Zhang 2009b]; 2-amino-4-fluoro-N-(3-fluoro-phenyl)-5-(pyridin-2-ylsulfanyl)-benzamide (1.1fold activation at 0.01 mM) [Zhang 2009b]; 2-amino-4-fluoro-N-(3-fluoro-phenyl)-5-(thiazol-2-ylsulfanyl)-benzamide (1.25fold activation at 0.01 mM) [Zhang 2009b]; 2-amino-4-fluoro-N-(3-methoxy-phenyl)-5-(1-methyl-1H-imidazol-2-ylsulfanyl)-benzamide (1.15fold activation at 0.01 mM) [Zhang 2009b]; 2-amino-4-fluoro-N-(4-methoxy-phenyl)-5-(1-methyl-1H-imidazol-2-ylsulfanyl)-benzamide (2.01fold activation at 0.01 mM) [Zhang 2009b]; 2-amino-5-(benzoxazol-2-ylsulfanyl)-4-fluoro-N-(3-fluoro-phenyl)-benzamide (0.83fold activation at 0.01 mM) [Zhang 2009b]; 2-amino-N-(3,4-dimethoxy-phenyl)-4-fluoro-5-(1-methyl-1H-imidazol-2-ylsulfanyl)-benzamide (1.32fold activation at 0.01 mM) [Zhang 2009b]; 2-amino-N-(3-amino-phenyl)-4-fluoro-5-(1,3,4-thiadiazol-2-ylsulfanyl)-benzamide (1.22fold activation at 0.01 mM) [Zhang 2009b]
Activators (+) in Homo sapiens: 2-amino-N-(3-amino-phenyl)-4-fluoro-5-(1-methyl-1H-imidazol-2-ylsulfanyl)-benzamide (2.09fold activation at 0.01 mM) [Zhang 2009b]; 2-amino-N-(3-amino-phenyl)-4-fluoro-5-(4-methylthiazol-2-ylsulfanyl)-benzamide (1.1fold activation at 0.01 mM) [Zhang 2009b]; 2-amino-N-(3-amino-phenyl)-4-fluoro-5-(pyridin-2-ylsulfanyl)-benzamide (1.12fold activation at 0.01 mM) [Zhang 2009b]; 2-amino-N-(3-amino-phenyl)-4-fluoro-5-(thiazol-2-ylsulfanyl)-benzamide (1.21fold activation at 0.01 mM) [Zhang 2009b]; 2-amino-N-(3-amino-phenyl)-5-(4,6-dimethyl-pyrimidin-2-ylsulfanyl)-4-fluoro-benzamide (1.09fold activation at 0.01 mM) [Zhang 2009b]; 2-amino-N-(3-aminomethyl-phenyl)-4-fluoro-5-(1-methyl-1H-imidazol-2-ylsulfanyl)-benzamide (1.01fold activation at 0.01 mM) [Zhang 2009b]; 2-amino-N-(3-cyano-phenyl)-4-fluoro-5-(1,3,4-thiadiazol-2-ylsulfanyl)-benzamide (1.2fold activation at 0.01 mM) [Zhang 2009b]; 2-amino-N-(3-cyano-phenyl)-4-fluoro-5-(1-methyl-1Himidazol-2-ylsulfanyl)-benzamide (1.95fold activation at 0.01 mM) [Zhang 2009b]; 2-amino-N-(3-cyano-phenyl)-4-fluoro-5-(4-methylthiazol-2-ylsulfanyl)-benzamide (0.99fold activation at 0.01 mM) [Zhang 2009b]; 2-amino-N-(3-cyano-phenyl)-4-fluoro-5-(thiazol-2-ylsulfanyl)-benzamide (1.2fold activation at 0.01 mM) [Zhang 2009b]; 2-amino-N-(3-cyano-phenyl)-5-(4,6-dimethyl-pyrimidin-2-ylsulfanyl)-4-fluoro-benzamide (1.01fold activation at 0.01 mM) [Zhang 2009b]; 2-cyclopentyl-1-(4-(methylsulfonyl)phenyl)-N-(thiazol-2-yl)ethanesulfonamide [Zhang 2009b]; 2-[4-(2,4-difluoro-phenyl)-piperazin-1-yl]-N-(3,4-dimethoxy-phenyl)-acetamide (1.01fold activation at 0.01 mM) [Zhang 2009b]; 2-[4-(2-fluoro-phenyl)-piperazin-1-yl]-N-(3-trifluoromethyl-phenyl)-acetamide (1.06fold activation at 0.01 mM) [Zhang 2009b]; 3-(5-chlorothiazol-2-yl)-1-(4-(methylsulfonyl)phenyl)-1-(thiophen-3-ylmethyl)urea [Zhang 2009b]; 3-amino-N-[2-amino-4-fluoro-5-(1-methyl-1H-imidazol-2-ylsulfanyl)-phenyl]-benzamide (1.16fold activation at 0.01 mM) [Zhang 2009b]; LY-2121260 [Zhang 2009b, Grimsby 2008]; N,N'-bis-(2-methoxy-phenyl)-isophthalamide (1.02fold activation at 0.01 mM) [Zhang 2009b]; N,N'-bis-(3-methoxy-phenyl)-isophthalamide (0.81fold activation at 0.01 mM) [Zhang 2009b]; N,N'-bis-(4-methoxy-phenyl)-isophthalamide (0.89fold activation at 0.01 mM) [Zhang 2009b]; N-(3-amino-phenyl)-2-[4-(2-fluoro-phenyl)-piperazin-1-yl]-acetamide (1.08fold activation at 0.01 mM) [Zhang 2009b]; N-(3-cyano-phenyl)-2-[4-(2-fluoro-phenyl)-piperazin-1-yl]-acetamide (0.96fold activation at 0.01 mM) [Zhang 2009b]
Activators (+) in Homo sapiens: N-(3-fluoro-phenyl)-2-[4-(2-fluoro-phenyl)-piperazin-1-yl]-acetamide (1.01fold activation at 0.01 mM) [Zhang 2009b]; RO-0281675 [Zhang 2009b, Grimsby 2008]; (2R)-3-cyclopentyl-2-[4-(methylsulfonyl)phenyl]-N-(1,3-thiazol-2-yl)propanamide} (RO0281675, 1.5fold change in Vmax or kcat at 0.003 mM) [Grimsby 2008]; (R)-2-(4-(methylsulfonyl)phenyl)-3-((R)-3-oxocyclopentyl)-N-(pyrazin-2-yl)propanamide (piragliatin) [Grimsby 2008]; (S)-2-(4-(cyclopropylsulfonyl)phenyl)-N-(5-fluorothiazol-2-yl)-3-(tetrahydro-2H-pyran-4-yl)propanamide (PSN-GK1, 1.1fold change in Vmax or kcat at 0.0001 mM) [Grimsby 2008]; 2-amino-4-fluoro-5-((1-methyl-1H-imidazol-2-yl)thio)-N-(thiazol-2-yl)benzamide (1.6fold change in Vmax or kcat at 0.03 mM) [Grimsby 2008]; 2-amino-5-((4-methyl-4H-1,2,4-triazol-3-yl)thio)-N-(5-methylthiazol-2-yl)benzamide (1.3fold change in Vmax or kcat at 0.01 mM) [Grimsby 2008]; 5-({3-(propan-2-yloxy)-5-[2-(thiophen-3-yl)ethoxy]benzoyl}amino)-1,3,4-thiadiazole-2-carboxylic acid [Grimsby 2008]; 6-(3-(((S)-1-methoxypropan-2-yl)oxy)-5-(((S)-1-phenylpropan-2-yl)oxy)benzamido)nicotinic acid (GKA50, 0.94fold change in Vmax or kcat at 0.03 mM) [Grimsby 2008]; 6-({3-(propan-2-yloxy)-5-[2-(thiophen-3-yl)ethoxy]benzoyl}amino)pyridine-3-carboxylic acid (GKA22) [Grimsby 2008]; 6-ethoxy-N-(1-methyl-1H-pyrrol-3-yl)-quinazolin-4-amine (0.95fold change in Vmax or kcat at 0.05 mM) [Grimsby 2008]; 6-ethoxy-N-(pyridin-2-yl)-quinazolin-4-amine (0.62fold change in Vmax or kcat at 0.05 mM) [Grimsby 2008]; 6-isopropoxy-N-(1-methyl-1H-pyrrol-3-yl)quinazolin-4-amine (0.8fold change in Vmax or kcat at 0.05 mM) [Grimsby 2008]; 6-{[3-(2-methylpropoxy)-5-(propan-2-yloxy)benzoyl]amino}pyridine-3-carboxylic acid [Grimsby 2008]; RO-0275145 [Grimsby 2008]; (2E)-3-cyclopentyl-2-[4-(cyclopropylsulfonyl)phenyl]-N-[4-(1,2-dihydroxyethyl)-1,3-thiazol-2-yl]prop-2-enamide [Coghlan 2008]; 2-amino-N-(4-methyl-1,3-thiazol-2-yl)-5-[(4-methyl-4H-1,2,4-triazol-3-yl)sulfanyl]benzamide [Coghlan 2008]; 2-[(3-cyclopentyl-2-[4-[(4-methylpiperazin-1-yl)sulfonyl]phenyl]propanoyl)amino]-5-methoxy-1H-[1,3]thiazolo[5,4-b]pyridin-3-ium [Coghlan 2008]; 3-(5-chloro-1,3-thiazol-2-yl)-1-[4-(methylsulfonyl)phenyl]-1-(thiophen-2-ylmethyl)urea [Coghlan 2008]; 4-[4-(dimethylcarbamoyl)-3-fluorophenoxy]-2-ethyl-2-methyl-N-(5-methylpyridin-2-yl)-2,3-dihydro-1-benzofuran-6-carboxamide [Coghlan 2008]; 5-(2-methylpropyl)-N-(1,3-thiazol-2-yl)-1H-indazol-3-amine [Coghlan 2008]; fructose [Coghlan 2008]; GKA50 [Coghlan 2008]
Activators (+) in Homo sapiens: N,N-dicyclohexyl-N'-methyldicarbonimidic diamide [Coghlan 2008]; N-(4-methyl-1,3-thiazol-2-yl)-3-(pyridin-3-ylmethoxy)pyridin-2-amine [Coghlan 2008]; RO-281675 [Coghlan 2008]; RO-4389620 (also known as R1440, GK2, or piragliatin) [Coghlan 2008]; 2-amino-4-fluoro-5-(1-methyl-1H-imidazol-2-ylsulfanyl)-N-thiazol-2-yl-benzamide [Molnes 2008]; alpha-D-glucose [Molnes 2008]; (S)-6-(3-cyclopentyl-2-[4-(trifluoromethyl)-1H-imidazol-1-yl]propanamido)nicotinic acid (in the presence of liver-specific GKA, progress curves at 1 mM glucose are similar to those at 5 mM, reflecting activation of GK. With steady-state kinetic methods it is shown that there are at least two kinetically distinct forms of glucokinase that interconvert through a slow conformational change and that this interconversion is affected by glucose concentration and a liver-specific GKA) [Bourbonais 2012]; (Z)-2-(4-(cyclopropylsulfonyl)phenyl)-N-(5-(2-methylpropylidene)-4-oxo-4,5-dihydro thiazol-2-yl)-3-(tetrahydro-2Hpyran-4-yl)propanamide (activation: 1.17fold) [Li 2010]; (Z)-N-(5-benzylidene-4-oxo-4,5-dihydrothiazol-2-yl)-2-(4-(cyclopropylsulfonyl)phenyl)-3-(tetrahydro-2H-pyran-4-yl)propanamide (activation: 1.24fold) [Li 2010]; 2-(4-(cyclopropylsulfonyl)phenyl)-3-(tetrahydro-2Hpyran-4-yl)-N-(4,5,6,7-tetrahydrobenzo[d]thiazol-2-yl)propanamide (activation: 2.27fold) [Li 2010]; 2-(4-(cyclopropylsulfonyl)phenyl)-N-(4-(prop-1-en-2-yl)thiazol-2-yl)-3-(tetrahydro-2H-pyran-4-yl)propanamide (activation: 2.4fold) [Li 2010]; 2-(4-(cyclopropylsulfonyl)phenyl)-N-(4-isopropylthiazol-2-yl)-3-(tetrahydro-2H-pyran-4-yl)propanamide (activation: 2.97fold) [Li 2010]; 2-(4-(cyclopropylsulfonyl)phenyl)-N-(4-oxo-4,5-dihydrothiazol-2-yl)-3-(tetrahydro-2H-pyran-4-yl)propanamide (activation: 1.65fold) [Li 2010]; 2-(4-(cyclopropylsulfonyl)phenyl)-N-(5,6-dihydro-4Hcyclopenta[d]thiazol-2-yl)-3-(tetrahydro-2H-pyran-4-yl)propanamide (activation: 3.4fold) [Li 2010]; 2-(4-(cyclopropylsulfonyl)phenyl)-N-(5-iodo-4-isopropylthiazol-2-yl)-3-(tetrahydro-2H-pyran-4-yl)propanamide (activation: 1.34fold) [Li 2010]; 2-(4-(cyclopropylsulfonyl)phenyl)-N-(5-methyl-4,5,6,7-tetrahydrothiazolo[5,4-c] pyridin-2-yl)-3-(tetrahydro-2Hpyran-4-yl)propanamide (activation: 2.26fold) [Li 2010]; 2-(4-(methylsulfonyl)phenyl)-N-(4-phenylthiazol-2-yl)-3-(tetrahydro-2H-pyran-4-yl)-propanamide (activation: 1.3fold) [Li 2010]; 2-[4-(methylsulfonyl)phenyl]-3-(tetrahydro-2H-pyran-4-yl)-N-(1,3-thiazol-2-yl)propanamide (activation: 2.45fold) [Li 2010]
Activators (+) in Homo sapiens: N-(4,5-dimethylthiazol-2-yl)-2-(4-(methylsulfonyl)phenyl)-3-(tetrahydro-2H-pyran-4-yl)propanamide (activation: 1.72fold) [Li 2010]; N-(4-(4-fluorophenyl)thiazol-2-yl)-2-(4-(methylsulfonyl)phenyl)-3-(tetrahydro-2H-pyran-4-yl)propanamide (activation: 1.25fold) [Li 2010]; N-(4-(4-methoxyphenyl)thiazol-2-yl)-2-(4-(methylsulfonyl)phenyl)-3-(tetrahydro-2H-pyran-4-yl)propanamide (activation: 1.22fold) [Li 2010]; N-(4-cyclopropylthiazol-2-yl)-2-(4-(methylsulfonyl)phenyl)-3-(tetrahydro-2H-pyran-4-yl)propanamide (activation: 1.87fold) [Li 2010]; N-(4-ethylthiazol-2-yl)-2-(4-(methylsulfonyl)phenyl)-3-(tetrahydro-2H-pyran-4-yl)-propanamide (activation: 2.17fold) [Li 2010]; N-(4-isobutylthiazol-2-yl)-2-(4-(methylsulfonyl)phenyl)-3-(tetrahydro-2H-pyran-4-yl)-propanamide (activation: 2.05fold) [Li 2010]; N-(4-isopropylthiazol-2-yl)-2-(4-(methylsulfonyl)phenyl)-3-(tetrahydro-2H-pyran-4-yl)-propanamide (activation: 2.49fold) [Li 2010]; N-(4-tert-butylthiazol-2-yl)-2-(4-(methylsulfonyl)phenyl)-3-(tetrahydro-2H-pyran-4-yl)-propanamide (activation: 1.29fold) [Li 2010]; N-(5-bromo-4-isopropylthiazol-2-yl)-2-(4-(cyclopropylsulfonyl)phenyl)-3-(tetrahydro-2H-pyran-4-yl)propanamide (activation: 1.67fold) [Li 2010]; N-(5-isopropyl-4-methylthiazol-2-yl)-2-(4-(methylsulfonyl)phenyl)-3-(tetrahydro-2H-pyran-4-yl)propanamide (activation: 1.13fold) [Li 2010]; N-(6-fluorobenzo[d]thiazol-2-yl)-2-(4-(methylsulfonyl)phenyl)-3-(tetrahydro-2H-pyran-4-yl)propanamide (activation: 1.3fold) [Li 2010]; (S)-3-(4-((3-fluoropyrrolidin-1-yl)sulfonyl)phenoxy)-5-((3-methylbut-2-en-1-yl)oxy)-N-(thiazol-2-yl)benzamide (activation: 1.9fold) [Mao 2012]; (S)-3-(4-((3-fluoropyrrolidin-1-yl)sulfonyl)phenoxy)-N-(5-fluorothiazol-2-yl)-5-((3-methylbut-2-en-1-yl)oxy)benzamide (activation: 2.2fold) [Mao 2012]; 3-((3-methylbut-2-en-1-yl)oxy)-5-(4-(morpholinosulfonyl)phenoxy)-N-(thiazol-2-yl)benzamide (activation: 2.1fold) [Mao 2012]; 3-(4-(((2S,6R)-2,6-dimethylmorpholino)sulfonyl)phenoxy)-5-((3-methylbut-2-en-1-yl)oxy)-N-(thiazol-2-yl)benzamide (activation: 1.5fold) [Mao 2012]; 3-(4-(((2S,6R)-2,6-dimethylmorpholino)sulfonyl)phenoxy)-N-(5-fluorothiazol-2-yl)-5-((3-methylbut-2-en-1-yl)oxy)benzamide (activation: 1.7fold) [Mao 2012]; 3-(4-((4-methoxypiperidin-1-yl)sulfonyl)phenoxy)-5-((3-methylbut-2-en-1-yl)oxy)-N-(thiazol-2-yl)benzamide (activation: 1.7fold) [Mao 2012]; 3-(4-(8-oxa-3-azabicyclo[3.2.1]octan-3-ylsulfonyl)phenoxy)-5-((3-methylbut-2-en-1-yl)oxy)-N-(thiazol-2-yl)benzamide (activation: 1.7fold) [Mao 2012]
Activators (+) in Homo sapiens: 3-(4-(8-oxa-3-azabicyclo[3.2.1]octan-3-ylsulfonyl)phenoxy)-N-(5-fluorothiazol-2-yl)-5-((3-methylbut-2-en-1-yl)oxy)benzamide (activation: 1.9fold) [Mao 2012]; 3-(4-(cyclopropylsulfonyl)phenoxy)-5-((3-methylbut-2-en-1-yl)oxy)-N-(4-oxo-4,5-dihydrothiazol-2-yl)benzamide (activation: 1.5fold) [Mao 2012]; 3-(4-(cyclopropylsulfonyl)phenoxy)-5-((3-methylbut-2-en-1-yl)oxy)-N-(5-methylpyrazin-2-yl)benzamide (activation: 1.6fold) [Mao 2012]; 3-(4-(cyclopropylsulfonyl)phenoxy)-5-((3-methylbut-2-en-1-yl)oxy)-N-(thiazol-2-yl)benzamide (activation: 2.4fold) [Mao 2012]; 3-(4-(cyclopropylsulfonyl)phenoxy)-N-(1,5-dimethyl-1H-pyr-azol-3-yl)-5-((3-methylbut-2-en-1-yl)oxy)benzamide (activation: 1.5fold) [Mao 2012]; 3-(4-(cyclopropylsulfonyl)phenoxy)-N-(4-(4-fluorophenyl)thiazol-2-yl)-5-((3-methylbut-2-en-1-yl)oxy)benzamide (activation: 0.9fold) [Mao 2012]; 3-(4-(cyclopropylsulfonyl)phenoxy)-N-(5-fluorothiazol-2-yl)-5-((3-methylbut-2-en-1-yl)oxy)benzamide (activation: 1.8fold) [Mao 2012]; N-(4-(tert-butyl)thiazol-2-yl)-3-(4-(cyclopropylsulfonyl)phenoxy)-5-((3-methylbut-2-en-1-yl)oxy)benzamide (activation: 0.7fold) [Mao 2012]; N-(5-fluorothiazol-2-yl)-3-((3-methylbut-2-en-1-yl)oxy)-5-(4-(morpholinosulfonyl)phenoxy)benzamide (activation: 1.8fold) [Mao 2012]; N-(5-fluorothiazol-2-yl)-3-(4-((4-methoxypiperidin-1-yl)sulfonyl)phenoxy)-5-((3-methylbut-2-en-1-yl)oxy)benzamide (activation: 1.7fold) [Mao 2012]; (2R)-3-cyclopentyl-2-[4-(methylsulfonyl)phenyl]-N-(1,3-thiazol-2-yl)propanamide (activator associates with glucokinase in a glucose-independent fashion. Kinetic assays reveal a lag in enzyme progress curves that is systematically reduced when the enzyme is preincubated with the activator. Activator binding is enthalpically driven. The kcat value of glucokinase is almost fully limited by product release, both in the presence and absence of activator) [Bowler 2013]; 2-amino-N-(4-methyl-1,3-thiazol-2-yl)-5-[(4-methyl-4H-1,2,4-triazol-3-yl)sulfanyl]benzamide (activator associates with glucokinase in a glucose-independent fashion. Kinetic assays reveal a lag in enzyme progress curves that is systematically reduced when the enzyme is preincubated with the activator. Activator binding is enthalpically driven. The kcat value of glucokinase is almost fully limited by product release, both in the presence and absence of activator) [Bowler 2013]; 6-[[3-hydroxy-5-(propan-2-yloxy)benzoyl]amino]pyridine-3-carboxylic acid (activator associates with glucokinase in a glucose-independent fashion. Kinetic assays reveal a lag in enzyme progress curves that is systematically reduced when the enzyme is preincubated with the activator. Activator binding is enthalpically driven. The kcat value of glucokinase is almost fully limited by product release, both in the presence and absence of activator) [Bowler 2013]
Activators (+) in Homo sapiens: 28-homobrassinolide (28-homobrassinolide is able to protect or restore the native structure of hexokinase when exposed to diabetic levels of glucose. The denatured hexokinase is renatured upon binding with homobrassinolide. Homobrassinolide is able to bind to the drug-binding pocket of glucokinase. The glide energy is -7.1 kcal/mol) [Pandurangan 2016]; 2-(3-[4-(azetidine-1-carbonyl)phenoxy]-5-[[(2S)-1-methoxypropan-2-yl]oxy]benzamido)-N,N-dimethyl-6,7-dihydro[1,3]thiazolo[5,4-c]pyridine-5(4H)-carboxamide (maximal activation: 2.35fold) [Wang 2017a]; 3-[4-(azetidine-1-carbonyl)phenoxy]-5-[[(2S)-1-methoxypropan-2-yl]oxy]-N-(4,5,6,7-tetrahydro[1,3]thiazolo[5,4-c]pyridin-2-yl)benzamide (maximal activation: 2.2fold) [Wang 2017a]; 3-[4-(azetidine-1-carbonyl)phenoxy]-5-[[(2S)-1-methoxypropan-2-yl]oxy]-N-[5-(2-oxo-1,2-dihydropyridin-4-yl)-4,5,6,7-tetrahydro[1,3]thiazolo[5,4-c]pyridin-2-yl]benzamide (maximal activation: 2.13fold) [Wang 2017a]; 3-[4-(azetidine-1-carbonyl)phenoxy]-5-[[(2S)-1-methoxypropan-2-yl]oxy]-N-[5-(pyridin-2-yl)-4,5,6,7-tetrahydro[1,3]thiazolo[5,4-c]pyridin-2-yl]benzamide (maximal activation: 1.92fold) [Wang 2017a]; 3-[4-(azetidine-1-carbonyl)phenoxy]-5-[[(2S)-1-methoxypropan-2-yl]oxy]-N-[5-(pyrimidin-2-yl)-4,5,6,7-tetrahydro[1,3]thiazolo[5,4-c]pyridin-2-yl]benzamide (maximal activation: 2.35fold) [Wang 2017a]; 3-[4-(azetidine-1-carbonyl)phenoxy]-5-[[(2S)-1-methoxypropan-2-yl]oxy]-N-[5-(pyrimidin-4-yl)-4,5,6,7-tetrahydro[1,3]thiazolo[5,4-c]pyridin-2-yl]benzamide (maximal activation: 2.53fold) [Wang 2017a]; 3-[4-(azetidine-1-carbonyl)phenoxy]-N-[5-(2-hydroxyethyl)-4,5,6,7-tetrahydro[1,3]thiazolo[5,4-c]pyridin-2-yl]-5-[[(2S)-1-methoxypropan-2-yl]oxy]benzamide (maximal activation: 1.97fold) [Wang 2017a]; 3-[4-(azetidine-1-carbonyl)phenoxy]-N-[5-(2-methoxyethyl)-4,5,6,7-tetrahydro[1,3]thiazolo[5,4-c]pyridin-2-yl]-5-[[(2S)-1-methoxypropan-2-yl]oxy]benzamide (maximal activation: 1.76fold) [Wang 2017a]; 3-[4-(methanesulfonyl)phenoxy]-5-[(1-methoxypropan-2-yl)oxy]-N-(4,5,6,7-tetrahydro-1,3-benzothiazol-2-yl)benzamide (maximal activation: 3.42fold) [Wang 2017a]; 3-[4-(methanesulfonyl)phenoxy]-5-[(1-methoxypropan-2-yl)oxy]-N-(5-methyl-4,5,6,7-tetrahydro[1,3]thiazolo[5,4-c]pyridin-2-yl)benzamide (maximal activation: 3.41fold) [Wang 2017a]; 3-[4-(methanesulfonyl)phenoxy]-5-[(1-methoxypropan-2-yl)oxy]-N-(5-phenyl-4,5,6,7-tetrahydro[1,3]thiazolo[5,4-c]pyridin-2-yl)benzamide (maximal activation: 2.05fold) [Wang 2017a]; 3-[4-(methanesulfonyl)phenoxy]-5-[(1-methoxypropan-2-yl)oxy]-N-(7-oxo-4,5,6,7-tetrahydro-1,3-benzothiazol-2-yl)benzamide (maximal activation: 2.61fold) [Wang 2017a]
Activators (+) in Homo sapiens: 3-[4-(methanesulfonyl)phenoxy]-5-[(1-methoxypropan-2-yl)oxy]-N-[5-(propan-2-yl)-4,5,6,7-tetrahydro[1,3]thiazolo[5,4-c]pyridin-2-yl]benzamide (maximal activation: 2fold) [Wang 2017a]; 3-[4-(methanesulfonyl)phenoxy]-5-[(1-methoxypropan-2-yl)oxy]-N-[5-(pyridin-2-yl)-4,5,6,7-tetrahydro[1,3]thiazolo[5,4-c]pyridin-2-yl]benzamide (maximal activation: 2.39fold) [Wang 2017a]; 3-[4-(methanesulfonyl)phenoxy]-5-[(1-methoxypropan-2-yl)oxy]-N-[5-(pyridin-3-yl)-4,5,6,7-tetrahydro[1,3]thiazolo[5,4-c]pyridin-2-yl]benzamide (maximal activation: 2.7fold) [Wang 2017a]; 3-[4-(methanesulfonyl)phenoxy]-5-[(1-methoxypropan-2-yl)oxy]-N-[5-(pyridin-4-yl)-4,5,6,7-tetrahydro[1,3]thiazolo[5,4-c]pyridin-2-yl]benzamide (maximal activation: 2.97fold) [Wang 2017a]; ethyl 2-(3-[4-(azetidine-1-carbonyl)phenoxy]-5-[[(2S)-1-methoxypropan-2-yl]oxy]benzamido)-6,7-dihydro[1,3]thiazolo[5,4-c]pyridine-5(4H)-carboxylate (maximal activation: 2.22fold) [Wang 2017a]; methyl 2-(3-[4-(azetidine-1-carbonyl)phenoxy]-5-[[(2S)-1-methoxypropan-2-yl]oxy]benzamido)-6,7-dihydro[1,3]thiazolo[5,4-c]pyridine-5(4H)-carboxylate (maximal activation: 2.38fold) [Wang 2017a]; N-(5,6-dihydro-4H-cyclopenta[d][1,3]thiazol-2-yl)-3-[4-(methanesulfonyl)phenoxy]-5-[(1-methoxypropan-2-yl)oxy]benzamide (maximal activation: 4.8fold) [Wang 2017a]; N-(5-acetyl-4,5,6,7-tetrahydro[1,3]thiazolo[5,4-c]pyridin-2-yl)-3-[4-(methanesulfonyl)phenoxy]-5-[(1-methoxypropan-2-yl)oxy]benzamide (maximal activation: 2.5fold) [Wang 2017a]; N-(5-benzyl-4,5,6,7-tetrahydro[1,3]thiazolo[5,4-c]pyridin-2-yl)-3-[4-(methanesulfonyl)phenoxy]-5-[(1-methoxypropan-2-yl)oxy]benzamide (maximal activation: 2.1fold) [Wang 2017a]; N-(5-ethyl-4,5,6,7-tetrahydro[1,3]thiazolo[5,4-c]pyridin-2-yl)-3-[4-(methanesulfonyl)phenoxy]-5-[(1-methoxypropan-2-yl)oxy]benzamide (maximal activation: 2.08fold) [Wang 2017a]; N-(6,7-dihydro-4H-pyrano[4,3-d][1,3]thiazol-2-yl)-3-[4-(methanesulfonyl)phenoxy]-5-[(1-methoxypropan-2-yl)oxy]benzamide (maximal activation: 2.17fold) [Wang 2017a]; PF-04937319 (maximal activation: 2.11fold) [Wang 2017a]; tert-butyl (S)-2-(3-(4-(azetidine-1-carbonyl)phenoxy)-5-((1-methoxypropan-2-yl)oxy)benzamido)-6,7-dihydrothiazolo[5,4-c]pyridine-5(4H)-carboxylate (glucokinase activators are being developed for the treatment of type 2 diabetes mellitus. Glucokinase activators have risks of hypoglycemia caused by over-activation of glucokinase in islet cells and dyslipidemia caused by over-activation of intrahepatic glucokinase. In the effort to mitigate risks of hypoglycemia and dyslipidemia while maintaining the promising efficacy of glucokinase activator. tert-Butyl (S)-2-(3-(4-(azetidine-1-carbonyl)phenoxy)-5-((1-methoxypropan-2-yl)oxy)benzamido)-6,7-dihydrothiazolo[5,4-c]pyridine-5(4H)-carboxylate shows a good balance between in vitro potency and enzyme kinetic parameters, and protects beta-cells from streptozotocin-induced apoptosis. Chronic treatment of this compound demonstrates its potent activity in regulation of glucose homeostasis and low risk of dyslipidemia with diabetic db/db mice in oral glucose tolerance test. Acute treatment of this compound does not induce hypoglycemia in C57BL/6J mice even at 200 mg/kg via oral administration) [Wang 2017a]
Activators (+) in Homo sapiens: tert-butyl 2-(3-[4-(azetidine-1-carbonyl)-3-fluorophenoxy]-5-[[(2S)-1-methoxypropan-2-yl]oxy]benzamido)-6,7-dihydro[1,3]thiazolo[4,5-c]pyridine-5(4H)-carboxylate (maximal activation: 2.83 fold) [Wang 2017a]; tert-butyl 2-(3-[4-(azetidine-1-carbonyl)phenoxy]-5-[[(2R)-1-methoxypropan-2-yl]oxy]benzamido)-6,7-dihydro[1,3]thiazolo[4,5-c]pyridine-5(4H)-carboxylate (maximal activation: 2.96fold) [Wang 2017a]; tert-butyl 2-(3-[4-(azetidine-1-carbonyl)phenoxy]-5-[[(2S)-1-hydroxypropan-2-yl]oxy]benzamido)-6,7-dihydro[1,3]thiazolo[4,5-c]pyridine-5(4H)-carboxylate (maximal activation: 2.62fold) [Wang 2017a]; tert-butyl 2-(3-[4-(azetidine-1-carbonyl)phenoxy]-5-[[(2S)-1-methoxypropan-2-yl]oxy]benzamido)-6,7-dihydro[1,3]thiazolo[4,5-c]pyridine-5(4H)-carboxylate (maximal activation: 2.65fold) [Wang 2017a]; tert-butyl 2-(3-[4-(azetidine-1-carbonyl)phenoxy]-5-[[(2S)-1-methoxypropan-2-yl]oxy]benzamido)-6,7-dihydro[1,3]thiazolo[5,4-b]pyridine-4(5H)-carboxylate (maximal activation: 1.8fold) [Wang 2017a]; tert-butyl 2-(3-[4-(azetidine-1-carbonyl)phenoxy]-5-[[(2S)-1-methoxypropan-2-yl]oxy]benzamido)-6,7-dihydro[1,3]thiazolo[5,4-c]pyridine-5(4H)-carboxylate (maximal activation: 2.84fold) [Wang 2017a]; tert-butyl 2-(3-[[6-(azetidine-1-carbonyl)pyridin-3-yl]oxy]-5-[(1-methoxypropan-2-yl)oxy]benzamido)-6,7-dihydro[1,3]thiazolo[4,5-c]pyridine-5(4H)-carboxylate (maximal activation: 2.1fold) [Wang 2017a]; tert-butyl 2-(3-[[6-(methanesulfonyl)pyridin-3-yl]oxy]-5-[(1-methoxypropan-2-yl)oxy]benzamido)-6,7-dihydro[1,3]thiazolo[4,5-c]pyridine-5(4H)-carboxylate (maximal activation: 4.07fold) [Wang 2017a]; tert-butyl 2-[3-(3,5-difluorophenoxy)-5-[[(2S)-1-methoxypropan-2-yl]oxy]benzamido]-6,7-dihydro[1,3]thiazolo[4,5-c]pyridine-5(4H)-carboxylate (maximal activation: 2.72fold) [Wang 2017a]; tert-butyl 2-[3-(benzyloxy)-5-[4-(methanesulfonyl)phenoxy]benzamido]-6,7-dihydro[1,3]thiazolo[4,5-c]pyridine-5(4H)-carboxylate (maximal activation: 2.3fold) [Wang 2017a]; tert-butyl 2-[3-(cyclohexyloxy)-5-[4-(methanesulfonyl)phenoxy]benzamido]-6,7-dihydro[1,3]thiazolo[4,5-c]pyridine-5(4H)-carboxylate (maximal activation: 1.71fold) [Wang 2017a]; tert-butyl 2-[3-(cyclopentylmethoxy)-5-[4-(methanesulfonyl)phenoxy]benzamido]-6,7-dihydro[1,3]thiazolo[4,5-c]pyridine-5(4H)-carboxylate (maximal activation: 2.11fold) [Wang 2017a]; tert-butyl 2-[3-(cyclopentyloxy)-5-[4-(methanesulfonyl)phenoxy]benzamido]-6,7-dihydro[1,3]thiazolo[4,5-c]pyridine-5(4H)-carboxylate (maximal activation: 3.17fold) [Wang 2017a]
Activators (+) in Homo sapiens: tert-butyl 2-[3-[2-(methanesulfonyl)phenoxy]-5-[(1-methoxypropan-2-yl)oxy]benzamido]-6,7-dihydro[1,3]thiazolo[4,5-c]pyridine-5(4H)-carboxylate (maximal activation: 1.89fold) [Wang 2017a]; tert-butyl 2-[3-[3-(methanesulfonyl)phenoxy]-5-[(1-methoxypropan-2-yl)oxy]benzamido]-6,7-dihydro[1,3]thiazolo[4,5-c]pyridine-5(4H)-carboxylate (maximal activation: 2.74fold) [Wang 2017a]; tert-butyl 2-[3-[4-(azetidine-1-carbonyl)phenoxy]-5-[(1-methoxypropan-2-yl)oxy]benzamido]-6,7-dihydro[1,3]thiazolo[4,5-c]pyridine-5(4H)-carboxylate (maximal activation: 2.89fold) [Wang 2017a]; tert-butyl 2-[3-[4-(azetidine-1-sulfonyl)phenoxy]-5-[(1-methoxypropan-2-yl)oxy]benzamido]-6,7-dihydro[1,3]thiazolo[4,5-c]pyridine-5(4H)-carboxylate (maximal activation: 3.26fold) [Wang 2017a]; tert-butyl 2-[3-[4-(cyclopropanesulfonyl)phenoxy]-5-[(1-methoxypropan-2-yl)oxy]benzamido]-6,7-dihydro[1,3]thiazolo[4,5-c]pyridine-5(4H)-carboxylate (maximal activation: 3.12fold) [Wang 2017a]; tert-butyl 2-[3-[4-(dimethylcarbamoyl)phenoxy]-5-[(1-methoxypropan-2-yl)oxy]benzamido]-6,7-dihydro[1,3]thiazolo[4,5-c]pyridine-5(4H)-carboxylate (maximal activation: 1.91fold) [Wang 2017a]; tert-butyl 2-[3-[4-(ethanesulfonyl)phenoxy]-5-[(1-methoxypropan-2-yl)oxy]benzamido]-6,7-dihydro[1,3]thiazolo[4,5-c]pyridine-5(4H)-carboxylate (maximal activation: 2.37fold) [Wang 2017a]; tert-butyl 2-[3-[4-(methanesulfonyl)phenoxy]-5-(2-methoxyethoxy)benzamido]-6,7-dihydro[1,3]thiazolo[4,5-c]pyridine-5(4H)-carboxylate (maximal activation: 2.3fold) [Wang 2017a]; tert-butyl 2-[3-[4-(methanesulfonyl)phenoxy]-5-[(1-methoxypropan-2-yl)oxy]benzamido]-6,7-dihydro[1,3]thiazolo[5,4-c]pyridine-5(4H)-carboxylate (maximal activation: 2.94fold) [Wang 2017a]; tert-butyl 2-[3-[4-(methanesulfonyl)phenoxy]-5-[(propan-2-yl)oxy]benzamido]-6,7-dihydro[1,3]thiazolo[4,5-c]pyridine-5(4H)-carboxylate (maximal activation: 3.55fold) [Wang 2017a]

References:
[Pfefferkorn 2009] Pfefferkorn, J.A.; Lou, J.; Minich, M.L.; Filipski, K.J.; He, M.; Zhou, R.; Ahmed, S.; Benbow, J.; Perez, A.G.; Tu, M.; Litchfield, J.; Sharma, R.; Metzler, K.; Bourbonais, F.; Huang, C.; Beebe, D.A.; Oates, P.J. Pyridones as glucokinase activators: identification of a unique metabolic liability of the 4-sulfonyl-2-pyridone heterocycle (2009), Bioorg. Med. Chem. Lett., 19, 3247-3252.
[Zhang 2009b] Zhang, L.; Li, H.; Zhu, Q.; Liu, J.; Chen, L.; Leng, Y.; Jiang, H.; Liu, H. Benzamide derivatives as dual-action hypoglycemic agents that inhibit glycogen phosphorylase and activate glucokinase (2009), Bioorg. Med. Chem., 17, 7301-7312.
[Grimsby 2008] Grimsby, J.; Berthel, S.J.; Sarabu, R. Glucokinase activators for the potential treatment of type 2 diabetes (2008), Curr. Top. Med. Chem., 8, 1524-1532.
[Coghlan 2008] Coghlan, M.; Leighton, B. Glucokinase activators in diabetes management (2008), Expert Opin. Investig. Drugs, 17, 145-167.
[Molnes 2008] Molnes, J.; Bjorkhaug, L.; Sovik, O.; Njolstad, P.R.; Flatmark, T. Catalytic activation of human glucokinase by substrate binding: residue contacts involved in the binding of D-glucose to the super-open form and conformational transitions (2008), FEBS J., 275, 2467-2481.
[Bourbonais 2012] Bourbonais, F.J.; Chen, J.; Huang, C.; Zhang, Y.; Pfefferkorn, J.A.; Landro, J.A. Modulation of glucokinase by glucose, small-molecule activator and glucokinase regulatory protein: steady-state kinetic and cell-based analysis (2012), Biochem. J., 441, 881-887.
[Li 2010] Li, F.; Zhu, Q.; Zhang, Y.; Feng, Y.; Leng, Y.; Zhang, A. Design, synthesis, and pharmacological evaluation of N-(4-mono and 4,5-disubstituted thiazol-2-yl)-2-aryl-3-(tetrahydro-2H-pyran-4-yl)propanamides as glucokinase activators (2010), Bioorg. Med. Chem., 18, 3875-3884.
[Mao 2012] Mao, W.; Ning, M.; Liu, Z.; Zhu, Q.; Leng, Y.; Zhang, A. Design, synthesis, and pharmacological evaluation of benzamide derivatives as glucokinase activators (2012), Bioorg. Med. Chem., 20, 2982-2991.
[Bowler 2013] Bowler, J.; Hervert, K.; Kearley, M.; Miller, B. Small-molecule allosteric activation of human glucokinase in the absence of glucose (2013), ACS Med. Chem. Lett., 4, 580-584.
[Pandurangan 2016] Pandurangan, M.; Enkhtaivan, G.; Kim, D.H. Homobrassinolide induced conformational changes in hexokinase: a possible mechanism for its antidiabetic potential (2016), J. Mol. Recognit., 29, 276-280.
[Wang 2017a] Wang, Z.; Shi, X.; Zhang, H.; Yu, L.; Cheng, Y.; Zhang, H.; Zhang, H.; Zhou, J.; Chen, J.; Shen, X.; Duan, W. Discovery of cycloalkyl-fused N-thiazol-2-yl-benzamides as tissue non-specific glucokinase activators Design, synthesis, and biological evaluation (2017), Eur. J. Med. Chem., 139, 128-152 .